Pathway figure: Schematic representation of the working model
Paper: The regulatory effect of microRNA-21a-3p on the promotion of telocyte angiogenesis mediated by PI3K (p110α)/AKT/mTOR in LPS induced mice ARDS. Yile Zhou, et al. J Transl Med. 2019;17:427. PMC6933909, F8
Candidate Homo sapiens genes, from OCR of the figure and alias matching: PTEN, NOTCH2, MTOR, EPAS1, E2F8

Caption: Schematic representation of the working model. TCs induced by LPS promoted endothelial regeneration and angiogenesis through miR-21a-3p-PI3K (p110α)/AKT/mTOR and VEGF signalling in TCs. The E2F8/Notch2 signalling pathway might also participates in this procession
